Organism: Bos taurus
Type: enzyme
EC: 2.3.1.42
General function: Lipid transport and metabolism

Reactions
Palmityl-CoA + Glycerol 3-phosphate => Coenzyme A + LPA(16:0/0:0)
Stearoyl-CoA + Glycerol 3-phosphate => Coenzyme A + LPA(18:0/0:0)
Oleoyl-CoA + Glycerol 3-phosphate => Coenzyme A + LysoPA(18:1(9Z)/0:0)
Gamma-linolenoyl-CoA + Glycerol 3-phosphate => Coenzyme A + LysoPA(18:3(6Z,9Z,12Z)/0:0)
Eicosanoyl-CoA + Glycerol 3-phosphate => Coenzyme A + LysoPA(20:0/0:0)
Glycerol 3-phosphate + Long-chain fatty acyl-CoA => 1-Acyl-sn-glycerol 3-phosphate + Coenzyme A
Gondoyl-CoA + Glycerol 3-phosphate => Coenzyme A + LysoPA(20:1(11Z)/0:0)
Docosanoyl-CoA + Glycerol 3-phosphate => Coenzyme A + LysoPA(22:0/0:0)
Erucoyl-CoA + Glycerol 3-phosphate => Coenzyme A + LysoPA(22:1(13Z)/0:0)
Eicosanoyl-CoA + Dihydroxyacetone phosphate => DHAP(18:0) + Coenzyme A
DHAP(18:0) + Octadecanol => DHAP(18:0e) + Stearic acid

Associated metabolites
Dihydroxyacetone phosphate; Dihydroxyacetone Phosphate Acyl Ester

Pathways
Cardiolipin Biosynthesis (SMP0072032); Cardiolipin Biosynthesis CL(16:0/16:0/16:0/16:0) (SMP0077151); Cardiolipin Biosynthesis CL(16:0/16:0/16:0/16:1(9Z)) (SMP0077152); Cardiolipin Biosynthesis CL(16:0/16:0/16:0/18:0) (SMP0077153); Cardiolipin Biosynthesis CL(16:0/16:0/16:0/18:1(11Z)) (SMP0077154); Cardiolipin Biosynthesis CL(16:0/16:0/16:0/18:1(9Z)) (SMP0077155); Cardiolipin Biosynthesis CL(16:0/16:0/16:0/18:2(9Z,12Z)) (SMP0077156); Cardiolipin Biosynthesis CL(16:0/16:0/16:0/20:4(5Z,8Z,11Z,14Z)) (SMP0077157); Cardiolipin Biosynthesis CL(16:0/16:0/16:0/22:5(4Z,7Z,10Z,13Z,16Z)) (SMP0077158); Cardiolipin Biosynthesis CL(16:0/16:0/16:0/22:5(7Z,10Z,13Z,16Z,19Z)) (SMP0077159); Cardiolipin Biosynthesis CL(16:0/16:0/16:0/22:6(4Z,7Z,10Z,13Z,16Z,19Z)) (SMP0077160); Cardiolipin Biosynthesis CL(16:0/16:0/16:1(9Z)/16:0) (SMP0077161); Cardiolipin Biosynthesis CL(16:0/16:0/16:1(9Z)/16:1(9Z)) (SMP0077162); Cardiolipin Biosynthesis CL(16:0/16:0/16:1(9Z)/18:0) (SMP0077163); Cardiolipin Biosynthesis CL(16:0/16:0/16:1(9Z)/18:1(11Z)) (SMP0077164); Cardiolipin Biosynthesis CL(16:0/16:0/16:1(9Z)/18:1(9Z)) (SMP0077165); Cardiolipin Biosynthesis CL(16:0/16:0/16:1(9Z)/18:2(9Z,12Z)) (SMP0077166); Cardiolipin Biosynthesis CL(16:0/16:0/16:1(9Z)/20:4(5Z,8Z,11Z,14Z)) (SMP0077167); Cardiolipin Biosynthesis CL(16:0/16:0/16:1(9Z)/22:5(4Z,7Z,10Z,13Z,16Z)) (SMP0077168); Cardiolipin Biosynthesis CL(16:0/16:0/16:1(9Z)/22:5(7Z,10Z,13Z,16Z,19Z)) (SMP0077169); Cardiolipin Biosynthesis CL(16:0/16:0/16:1(9Z)/22:6(4Z,7Z,10Z,13Z,16Z,19Z)) (SMP0077170); Cardiolipin Biosynthesis CL(16:0/16:0/18:0/16:0) (SMP0077171); Cardiolipin Biosynthesis CL(16:0/16:0/18:0/16:1(9Z)) (SMP0077172); Cardiolipin Biosynthesis CL(16:0/16:0/18:0/18:0) (SMP0077173); Cardiolipin Biosynthesis CL(16:0/16:0/18:0/18:1(11Z)) (SMP0077174); Cardiolipin Biosynthesis CL(16:0/16:0/18:0/18:1(9Z)) (SMP0077175); Cardiolipin Biosynthesis CL(16:0/16:0/18:0/18:2(9Z,12Z)) (SMP0077176); Cardiolipin Biosynthesis CL(16:0/16:0/18:0/20:4(5Z,8Z,11Z,14Z)) (SMP0077177); Cardiolipin Biosynthesis CL(16:0/16:0/18:0/22:5(4Z,7Z,10Z,13Z,16Z)) (SMP0077178); Cardiolipin Biosynthesis CL(16:0/16:0/18:0/22:5(7Z,10Z,13Z,16Z,19Z)) (SMP0077179); Cardiolipin Biosynthesis CL(16:0/16:0/18:0/22:6(4Z,7Z,10Z,13Z,16Z,19Z)) (SMP0077180); Cardiolipin Biosynthesis CL(16:0/16:0/18:1(11Z)/16:0) (SMP0077181); Cardiolipin Biosynthesis CL(16:0/16:0/18:1(11Z)/16:1(9Z)) (SMP0077182); Cardiolipin Biosynthesis CL(16:0/16:0/18:1(11Z)/18:0) (SMP0077184); Cardiolipin Biosynthesis CL(16:0/16:0/18:1(11Z)/18:1(11Z)) (SMP0077185); Cardiolipin Biosynthesis CL(16:0/16:0/18:1(11Z)/18:1(9Z)) (SMP0077186); Cardiolipin Biosynthesis CL(16:0/16:0/18:1(11Z)/18:2(9Z,12Z)) (SMP0077187); Cardiolipin Biosynthesis CL(16:0/16:0/18:1(11Z)/20:4(5Z,8Z,11Z,14Z)) (SMP0077188); Cardiolipin Biosynthesis CL(16:0/16:0/18:1(11Z)/22:5(4Z,7Z,10Z,13Z,16Z)) (SMP0077189); Cardiolipin Biosynthesis CL(16:0/16:0/18:1(11Z)/22:5(7Z,10Z,13Z,16Z,19Z)) (SMP0077190); Cardiolipin Biosynthesis CL(16:0/16:0/18:1(11Z)/22:6(4Z,7Z,10Z,13Z,16Z,19Z)) (SMP0077191); Cardiolipin Biosynthesis CL(16:0/16:0/18:1(9Z)/16:0) (SMP0077192); Cardiolipin Biosynthesis CL(16:0/16:0/18:1(9Z)/16:1(9Z)) (SMP0077193); Cardiolipin Biosynthesis CL(16:0/16:0/18:1(9Z)/18:0) (SMP0077194); Cardiolipin Biosynthesis CL(16:0/16:0/18:1(9Z)/18:1(11Z)) (SMP0077195); Cardiolipin Biosynthesis CL(16:0/16:0/18:1(9Z)/18:1(9Z)) (SMP0077196); Cardiolipin Biosynthesis CL(16:0/16:0/18:1(9Z)/18:2(9Z,12Z)) (SMP0077197); Cardiolipin Biosynthesis CL(16:0/16:0/18:1(9Z)/20:4(5Z,8Z,11Z,14Z)) (SMP0077198); Cardiolipin Biosynthesis CL(16:0/16:0/18:1(9Z)/22:5(4Z,7Z,10Z,13Z,16Z)) (SMP0077199); Cardiolipin Biosynthesis CL(16:0/16:0/18:1(9Z)/22:5(7Z,10Z,13Z,16Z,19Z)) (SMP0077200); Cardiolipin Biosynthesis CL(16:0/16:0/18:1(9Z)/22:6(4Z,7Z,10Z,13Z,16Z,19Z)) (SMP0077201); Cardiolipin Biosynthesis CL(16:0/16:0/18:2(9Z,12Z)/16:0) (SMP0077202); Cardiolipin Biosynthesis CL(16:0/16:0/18:2(9Z,12Z)/16:1(9Z)) (SMP0077203); Cardiolipin Biosynthesis CL(16:0/16:0/18:2(9Z,12Z)/18:0) (SMP0077204); Cardiolipin Biosynthesis CL(16:0/16:0/18:2(9Z,12Z)/18:1(11Z)) (SMP0077205); Cardiolipin Biosynthesis CL(16:0/16:0/18:2(9Z,12Z)/18:1(9Z)) (SMP0077206); Cardiolipin Biosynthesis CL(16:0/16:0/18:2(9Z,12Z)/18:2(9Z,12Z)) (SMP0077207); Cardiolipin Biosynthesis CL(16:0/16:0/18:2(9Z,12Z)/20:4(5Z,8Z,11Z,14Z)) (SMP0077208); Cardiolipin Biosynthesis CL(16:0/16:0/18:2(9Z,12Z)/22:5(4Z,7Z,10Z,13Z,16Z)) (SMP0077209); Cardiolipin Biosynthesis CL(16:0/16:0/18:2(9Z,12Z)/22:5(7Z,10Z,13Z,16Z,19Z)) (SMP0077210); Cardiolipin Biosynthesis CL(16:0/16:0/18:2(9Z,12Z)/22:6(4Z,7Z,10Z,13Z,16Z,19Z)) (SMP0077211); Cardiolipin Biosynthesis CL(16:0/16:0/20:4(5Z,8Z,11Z,14Z)/16:0) (SMP0077212); Cardiolipin Biosynthesis CL(16:0/16:0/20:4(5Z,8Z,11Z,14Z)/16:1(9Z)) (SMP0077213); Cardiolipin Biosynthesis CL(16:0/16:0/20:4(5Z,8Z,11Z,14Z)/18:0) (SMP0077214); Cardiolipin Biosynthesis CL(16:0/16:0/20:4(5Z,8Z,11Z,14Z)/18:1(11Z)) (SMP0077215); Cardiolipin Biosynthesis CL(16:0/16:0/20:4(5Z,8Z,11Z,14Z)/18:1(9Z)) (SMP0077216); Cardiolipin Biosynthesis CL(16:0/16:0/20:4(5Z,8Z,11Z,14Z)/18:2(9Z,12Z)) (SMP0077217); Cardiolipin Biosynthesis CL(16:0/16:0/20:4(5Z,8Z,11Z,14Z)/20:4(5Z,8Z,11Z,14Z)) (SMP0077218); Cardiolipin Biosynthesis CL(16:0/16:0/20:4(5Z,8Z,11Z,14Z)/22:5(4Z,7Z,10Z,13Z,16Z)) (SMP0077219); Cardiolipin Biosynthesis CL(16:0/16:0/20:4(5Z,8Z,11Z,14Z)/22:5(7Z,10Z,13Z,16Z,19Z)) (SMP0077220); Cardiolipin Biosynthesis CL(16:0/16:0/20:4(5Z,8Z,11Z,14Z)/22:6(4Z,7Z,10Z,13Z,16Z,19Z)) (SMP0077221); Cardiolipin Biosynthesis CL(16:0/16:0/22:5(4Z,7Z,10Z,13Z,16Z)/16:0) (SMP0077222); Cardiolipin Biosynthesis CL(16:0/16:0/22:5(4Z,7Z,10Z,13Z,16Z)/16:1(9Z)) (SMP0077223); Cardiolipin Biosynthesis CL(16:0/16:0/22:5(4Z,7Z,10Z,13Z,16Z)/18:0) (SMP0077224); Cardiolipin Biosynthesis CL(16:0/16:0/22:5(4Z,7Z,10Z,13Z,16Z)/18:1(11Z)) (SMP0077225); Cardiolipin Biosynthesis CL(16:0/16:0/22:5(4Z,7Z,10Z,13Z,16Z)/18:1(9Z)) (SMP0077226); Cardiolipin Biosynthesis CL(16:0/16:0/22:5(4Z,7Z,10Z,13Z,16Z)/18:2(9Z,12Z)) (SMP0077227); Cardiolipin Biosynthesis CL(16:0/16:0/22:5(4Z,7Z,10Z,13Z,16Z)/20:4(5Z,8Z,11Z,14Z)) (SMP0077228); Cardiolipin Biosynthesis CL(16:0/16:0/22:5(4Z,7Z,10Z,13Z,16Z)/22:5(4Z,7Z,10Z,13Z,16Z)) (SMP0077229); Cardiolipin Biosynthesis CL(16:0/16:0/22:5(4Z,7Z,10Z,13Z,16Z)/22:5(7Z,10Z,13Z,16Z,19Z)) (SMP0077230); Cardiolipin Biosynthesis CL(16:0/16:0/22:5(4Z,7Z,10Z,13Z,16Z)/22:6(4Z,7Z,10Z,13Z,16Z,19Z)) (SMP0077231); Cardiolipin Biosynthesis CL(16:0/16:0/22:5(7Z,10Z,13Z,16Z,19Z)/16:0) (SMP0077232); Cardiolipin Biosynthesis CL(16:0/16:0/22:5(7Z,10Z,13Z,16Z,19Z)/16:1(9Z)) (SMP0077233); Cardiolipin Biosynthesis CL(16:0/16:0/22:5(7Z,10Z,13Z,16Z,19Z)/18:0) (SMP0077234); Cardiolipin Biosynthesis CL(16:0/16:0/22:5(7Z,10Z,13Z,16Z,19Z)/18:1(11Z)) (SMP0077235); Cardiolipin Biosynthesis CL(16:0/16:0/22:5(7Z,10Z,13Z,16Z,19Z)/18:1(9Z)) (SMP0077236); Cardiolipin Biosynthesis CL(16:0/16:0/22:5(7Z,10Z,13Z,16Z,19Z)/18:2(9Z,12Z)) (SMP0077237); Cardiolipin Biosynthesis CL(16:0/16:0/22:5(7Z,10Z,13Z,16Z,19Z)/20:4(5Z,8Z,11Z,14Z)) (SMP0077238); Cardiolipin Biosynthesis CL(16:0/16:0/22:5(7Z,10Z,13Z,16Z,19Z)/22:5(4Z,7Z,10Z,13Z,16Z)) (SMP0077239); Cardiolipin Biosynthesis CL(16:0/16:0/22:5(7Z,10Z,13Z,16Z,19Z)/22:5(7Z,10Z,13Z,16Z,19Z)) (SMP0077240); Cardiolipin Biosynthesis CL(16:0/16:0/22:5(7Z,10Z,13Z,16Z,19Z)/22:6(4Z,7Z,10Z,13Z,16Z,19Z)) (SMP0077241); Cardiolipin Biosynthesis CL(16:0/16:0/22:6(4Z,7Z,10Z,13Z,16Z,19Z)/16:0) (SMP0077242); Cardiolipin Biosynthesis CL(16:0/16:0/22:6(4Z,7Z,10Z,13Z,16Z,19Z)/16:1(9Z)) (SMP0077243); Cardiolipin Biosynthesis CL(16:0/16:0/22:6(4Z,7Z,10Z,13Z,16Z,19Z)/18:0) (SMP0077244); Cardiolipin Biosynthesis CL(16:0/16:0/22:6(4Z,7Z,10Z,13Z,16Z,19Z)/18:1(11Z)) (SMP0077245); Cardiolipin Biosynthesis CL(16:0/16:0/22:6(4Z,7Z,10Z,13Z,16Z,19Z)/18:1(9Z)) (SMP0077246); Cardiolipin Biosynthesis CL(16:0/16:0/22:6(4Z,7Z,10Z,13Z,16Z,19Z)/18:2(9Z,12Z)) (SMP0077247); Cardiolipin Biosynthesis CL(16:0/16:0/22:6(4Z,7Z,10Z,13Z,16Z,19Z)/20:4(5Z,8Z,11Z,14Z)) (SMP0077248); Cardiolipin Biosynthesis CL(16:0/16:0/22:6(4Z,7Z,10Z,13Z,16Z,19Z)/22:5(4Z,7Z,10Z,13Z,16Z)) (SMP0077249); Cardiolipin Biosynthesis CL(16:0/16:0/22:6(4Z,7Z,10Z,13Z,16Z,19Z)/22:5(7Z,10Z,13Z,16Z,19Z)) (SMP0077250); Cardiolipin Biosynthesis CL(16:0/16:0/22:6(4Z,7Z,10Z,13Z,16Z,19Z)/22:6(4Z,7Z,10Z,13Z,16Z,19Z)) (SMP0077251); Cardiolipin Biosynthesis CL(16:0/16:1(9Z)/16:0/16:1(9Z)) (SMP0077252); Cardiolipin Biosynthesis CL(16:0/16:1(9Z)/16:0/18:1(11Z)) (SMP0077253); Cardiolipin Biosynthesis CL(16:0/16:1(9Z)/16:0/18:1(9Z)) (SMP0077254); Cardiolipin Biosynthesis CL(16:0/16:1(9Z)/16:0/18:2(9Z,12Z)) (SMP0077255); Cardiolipin Biosynthesis CL(16:0/16:1(9Z)/16:0/20:4(5Z,8Z,11Z,14Z)) (SMP0077256); Cardiolipin Biosynthesis CL(16:0/16:1(9Z)/16:0/22:5(4Z,7Z,10Z,13Z,16Z)) (SMP0077257); Cardiolipin Biosynthesis CL(16:0/16:1(9Z)/16:0/22:5(7Z,10Z,13Z,16Z,19Z)) (SMP0077258); Cardiolipin Biosynthesis CL(16:0/16:1(9Z)/16:0/22:6(4Z,7Z,10Z,13Z,16Z,19Z)) (SMP0077259); Cardiolipin Biosynthesis CL(16:0/16:1(9Z)/16:1(9Z)/16:0) (SMP0077260); Cardiolipin Biosynthesis CL(16:0/16:1(9Z)/16:1(9Z)/16:1(9Z)) (SMP0077261); Cardiolipin Biosynthesis CL(16:0/16:1(9Z)/16:1(9Z)/18:0) (SMP0077262); Cardiolipin Biosynthesis CL(16:0/16:1(9Z)/16:1(9Z)/18:1(11Z)) (SMP0077263); Cardiolipin Biosynthesis CL(16:0/16:1(9Z)/16:1(9Z)/18:1(9Z)) (SMP0077264); Cardiolipin Biosynthesis CL(16:0/16:1(9Z)/16:1(9Z)/18:2(9Z,12Z)) (SMP0077265); Cardiolipin Biosynthesis CL(16:0/16:1(9Z)/16:1(9Z)/20:4(5Z,8Z,11Z,14Z)) (SMP0077266); Cardiolipin Biosynthesis CL(16:0/16:1(9Z)/16:1(9Z)/22:5(4Z,7Z,10Z,13Z,16Z)) (SMP0077267); Cardiolipin Biosynthesis CL(16:0/16:1(9Z)/16:1(9Z)/22:5(7Z,10Z,13Z,16Z,19Z)) (SMP0077268); Cardiolipin Biosynthesis CL(16:0/16:1(9Z)/16:1(9Z)/22:6(4Z,7Z,10Z,13Z,16Z,19Z)) (SMP0077269); Cardiolipin Biosynthesis CL(16:0/16:1(9Z)/18:0/16:0) (SMP0077270); Cardiolipin Biosynthesis CL(16:0/16:1(9Z)/18:0/16:1(9Z)) (SMP0077271); Cardiolipin Biosynthesis CL(16:0/16:1(9Z)/18:0/18:0) (SMP0077272); Cardiolipin Biosynthesis CL(16:0/16:1(9Z)/18:1(11Z)/16:0) (SMP0077273); Cardiolipin Biosynthesis CL(16:0/16:1(9Z)/18:1(11Z)/16:1(9Z)) (SMP0077274); Cardiolipin Biosynthesis CL(16:0/16:1(9Z)/18:1(11Z)/18:1(11Z)) (SMP0077275); Cardiolipin Biosynthesis CL(16:0/16:1(9Z)/18:1(11Z)/18:1(9Z)) (SMP0077276); Cardiolipin Biosynthesis CL(16:0/16:1(9Z)/18:1(9Z)/16:0) (SMP0077277); Cardiolipin Biosynthesis CL(16:0/16:1(9Z)/18:1(9Z)/16:1(9Z)) (SMP0077278); Cardiolipin Biosynthesis CL(16:0/16:1(9Z)/18:1(9Z)/18:1(11Z)) (SMP0077279); Cardiolipin Biosynthesis CL(16:0/16:1(9Z)/18:1(9Z)/18:1(9Z)) (SMP0077280); Cardiolipin Biosynthesis CL(16:0/16:1(9Z)/18:2(9Z,12Z)/16:0) (SMP0077281); Cardiolipin Biosynthesis CL(16:0/16:1(9Z)/18:2(9Z,12Z)/16:1(9Z)) (SMP0077282); Cardiolipin Biosynthesis CL(16:0/16:1(9Z)/18:2(9Z,12Z)/18:2(9Z,12Z)) (SMP0077283); Cardiolipin Biosynthesis CL(16:0/16:1(9Z)/20:4(5Z,8Z,11Z,14Z)/16:0) (SMP0077284); Cardiolipin Biosynthesis CL(16:0/16:1(9Z)/20:4(5Z,8Z,11Z,14Z)/16:1(9Z)) (SMP0077285); Cardiolipin Biosynthesis CL(16:0/16:1(9Z)/20:4(5Z,8Z,11Z,14Z)/20:4(5Z,8Z,11Z,14Z)) (SMP0077286); Cardiolipin Biosynthesis CL(16:0/16:1(9Z)/22:5(4Z,7Z,10Z,13Z,16Z)/16:0) (SMP0077287); Cardiolipin Biosynthesis CL(16:0/16:1(9Z)/22:5(4Z,7Z,10Z,13Z,16Z)/16:1(9Z)) (SMP0077288); Cardiolipin Biosynthesis CL(16:0/16:1(9Z)/22:5(4Z,7Z,10Z,13Z,16Z)/22:5(4Z,7Z,10Z,13Z,16Z)) (SMP0077289); Cardiolipin Biosynthesis CL(16:0/16:1(9Z)/22:5(4Z,7Z,10Z,13Z,16Z)/22:5(7Z,10Z,13Z,16Z,19Z)) (SMP0077290); Cardiolipin Biosynthesis CL(16:0/16:1(9Z)/22:5(7Z,10Z,13Z,16Z,19Z)/16:0) (SMP0077291); Cardiolipin Biosynthesis CL(16:0/16:1(9Z)/22:5(7Z,10Z,13Z,16Z,19Z)/16:1(9Z)) (SMP0077292); Cardiolipin Biosynthesis CL(16:0/16:1(9Z)/22:5(7Z,10Z,13Z,16Z,19Z)/22:5(4Z,7Z,10Z,13Z,16Z)) (SMP0077293); Cardiolipin Biosynthesis CL(16:0/16:1(9Z)/22:5(7Z,10Z,13Z,16Z,19Z)/22:5(7Z,10Z,13Z,16Z,19Z)) (SMP0077294); Cardiolipin Biosynthesis CL(16:0/16:1(9Z)/22:6(4Z,7Z,10Z,13Z,16Z,19Z)/16:0) (SMP0077295); Cardiolipin Biosynthesis CL(16:0/16:1(9Z)/22:6(4Z,7Z,10Z,13Z,16Z,19Z)/16:1(9Z)) (SMP0077296); Cardiolipin Biosynthesis CL(16:0/16:1(9Z)/22:6(4Z,7Z,10Z,13Z,16Z,19Z)/22:6(4Z,7Z,10Z,13Z,16Z,19Z)) (SMP0077297); Cardiolipin Biosynthesis CL(16:0/18:0/16:0/16:1(9Z)) (SMP0077298); Cardiolipin Biosynthesis CL(16:0/18:0/16:0/18:0) (SMP0077299); Cardiolipin Biosynthesis CL(16:0/18:0/16:0/18:1(11Z)) (SMP0077300); Cardiolipin Biosynthesis CL(16:0/18:0/16:0/18:1(9Z)) (SMP0077301); Cardiolipin Biosynthesis CL(16:0/18:0/16:0/18:2(9Z,12Z)) (SMP0077302); Cardiolipin Biosynthesis CL(16:0/18:0/16:0/20:4(5Z,8Z,11Z,14Z)) (SMP0077303); Cardiolipin Biosynthesis CL(16:0/18:0/16:0/22:5(4Z,7Z,10Z,13Z,16Z)) (SMP0077304); Cardiolipin Biosynthesis CL(16:0/18:0/16:0/22:5(7Z,10Z,13Z,16Z,19Z)) (SMP0077305); Cardiolipin Biosynthesis CL(16:0/18:0/16:0/22:6(4Z,7Z,10Z,13Z,16Z,19Z)) (SMP0077306); Cardiolipin Biosynthesis CL(16:0/18:0/16:1(9Z)/16:0) (SMP0077307); Cardiolipin Biosynthesis CL(16:0/18:0/16:1(9Z)/16:1(9Z)) (SMP0077308); Cardiolipin Biosynthesis CL(16:0/18:0/16:1(9Z)/18:0) (SMP0077309); Cardiolipin Biosynthesis CL(16:0/18:0/18:0/16:0) (SMP0077310); Cardiolipin Biosynthesis CL(16:0/18:0/18:0/16:1(9Z)) (SMP0077311); Cardiolipin Biosynthesis CL(16:0/18:0/18:0/18:0) (SMP0077312); Cardiolipin Biosynthesis CL(16:0/18:0/18:0/18:1(11Z)) (SMP0077313); Cardiolipin Biosynthesis CL(16:0/18:0/18:0/18:1(9Z)) (SMP0077314); Cardiolipin Biosynthesis CL(16:0/18:0/18:0/18:2(9Z,12Z)) (SMP0077315); Cardiolipin Biosynthesis CL(16:0/18:0/18:0/20:4(5Z,8Z,11Z,14Z)) (SMP0077316); Cardiolipin Biosynthesis CL(16:0/18:0/18:0/22:5(4Z,7Z,10Z,13Z,16Z)) (SMP0077317); Cardiolipin Biosynthesis CL(16:0/18:0/18:0/22:5(7Z,10Z,13Z,16Z,19Z)) (SMP0077318); Cardiolipin Biosynthesis CL(16:0/18:0/18:0/22:6(4Z,7Z,10Z,13Z,16Z,19Z)) (SMP0077319); Cardiolipin Biosynthesis CL(16:0/18:0/18:1(11Z)/16:0) (SMP0077320); Cardiolipin Biosynthesis CL(16:0/18:0/18:1(11Z)/18:0) (SMP0077321); Cardiolipin Biosynthesis CL(16:0/18:0/18:1(11Z)/18:1(11Z)) (SMP0077322); Cardiolipin Biosynthesis CL(16:0/18:0/18:1(11Z)/18:1(9Z)) (SMP0077323); Cardiolipin Biosynthesis CL(16:0/18:0/18:1(9Z)/16:0) (SMP0077324); Cardiolipin Biosynthesis CL(16:0/18:0/18:1(9Z)/18:0) (SMP0077325); Cardiolipin Biosynthesis CL(16:0/18:0/18:1(9Z)/18:1(11Z)) (SMP0077326); Cardiolipin Biosynthesis CL(16:0/18:0/18:1(9Z)/18:1(9Z)) (SMP0077327); Cardiolipin Biosynthesis CL(16:0/18:0/18:2(9Z,12Z)/16:0) (SMP0077328); Cardiolipin Biosynthesis CL(16:0/18:0/18:2(9Z,12Z)/18:0) (SMP0077329); Cardiolipin Biosynthesis CL(16:0/18:0/18:2(9Z,12Z)/18:2(9Z,12Z)) (SMP0077330); Cardiolipin Biosynthesis CL(16:0/18:0/20:4(5Z,8Z,11Z,14Z)/16:0) (SMP0077331); Cardiolipin Biosynthesis CL(16:0/18:0/20:4(5Z,8Z,11Z,14Z)/18:0) (SMP0077332); Cardiolipin Biosynthesis CL(16:0/18:0/20:4(5Z,8Z,11Z,14Z)/20:4(5Z,8Z,11Z,14Z)) (SMP0077333); Cardiolipin Biosynthesis CL(16:0/18:0/22:5(4Z,7Z,10Z,13Z,16Z)/16:0) (SMP0077334); Cardiolipin Biosynthesis CL(16:0/18:0/22:5(4Z,7Z,10Z,13Z,16Z)/18:0) (SMP0077335); Cardiolipin Biosynthesis CL(16:0/18:0/22:5(4Z,7Z,10Z,13Z,16Z)/22:5(4Z,7Z,10Z,13Z,16Z)) (SMP0077336); Cardiolipin Biosynthesis CL(16:0/18:0/22:5(4Z,7Z,10Z,13Z,16Z)/22:5(7Z,10Z,13Z,16Z,19Z)) (SMP0077337); Cardiolipin Biosynthesis CL(16:0/18:0/22:5(7Z,10Z,13Z,16Z,19Z)/16:0) (SMP0077338); Cardiolipin Biosynthesis CL(16:0/18:0/22:5(7Z,10Z,13Z,16Z,19Z)/18:0) (SMP0077339); Cardiolipin Biosynthesis CL(16:0/18:0/22:5(7Z,10Z,13Z,16Z,19Z)/22:5(4Z,7Z,10Z,13Z,16Z)) (SMP0077340); Cardiolipin Biosynthesis CL(16:0/18:0/22:5(7Z,10Z,13Z,16Z,19Z)/22:5(7Z,10Z,13Z,16Z,19Z)) (SMP0077341); Cardiolipin Biosynthesis CL(16:0/18:0/22:6(4Z,7Z,10Z,13Z,16Z,19Z)/16:0) (SMP0077342); Cardiolipin Biosynthesis CL(16:0/18:0/22:6(4Z,7Z,10Z,13Z,16Z,19Z)/18:0) (SMP0077343); Cardiolipin Biosynthesis CL(16:0/18:0/22:6(4Z,7Z,10Z,13Z,16Z,19Z)/22:6(4Z,7Z,10Z,13Z,16Z,19Z)) (SMP0077344); Cardiolipin Biosynthesis CL(16:0/18:1(11Z)/16:0/18:1(11Z)) (SMP0077345); Cardiolipin Biosynthesis CL(16:0/18:1(11Z)/16:0/18:1(9Z)) (SMP0077346); Cardiolipin Biosynthesis CL(16:0/18:1(11Z)/16:0/18:2(9Z,12Z)) (SMP0077347); Cardiolipin Biosynthesis CL(16:0/18:1(11Z)/16:0/20:4(5Z,8Z,11Z,14Z)) (SMP0077348); Cardiolipin Biosynthesis CL(16:0/18:1(11Z)/16:0/22:5(4Z,7Z,10Z,13Z,16Z)) (SMP0077349); Cardiolipin Biosynthesis CL(16:0/18:1(11Z)/16:0/22:5(7Z,10Z,13Z,16Z,19Z)) (SMP0077350); Cardiolipin Biosynthesis CL(16:0/18:1(11Z)/16:0/22:6(4Z,7Z,10Z,13Z,16Z,19Z)) (SMP0077351); Cardiolipin Biosynthesis CL(16:0/18:1(11Z)/16:1(9Z)/16:0) (SMP0077352); Cardiolipin Biosynthesis CL(16:0/18:1(11Z)/16:1(9Z)/16:1(9Z)) (SMP0077353); Cardiolipin Biosynthesis CL(16:0/18:1(11Z)/16:1(9Z)/18:1(11Z)) (SMP0077354); Cardiolipin Biosynthesis CL(16:0/18:1(11Z)/16:1(9Z)/18:1(9Z)) (SMP0077355); Cardiolipin Biosynthesis CL(16:0/18:1(11Z)/18:0/16:0) (SMP0077356); Cardiolipin Biosynthesis CL(16:0/18:1(11Z)/18:0/18:0) (SMP0077357); Cardiolipin Biosynthesis CL(16:0/18:1(11Z)/18:0/18:1(11Z)) (SMP0077358); Cardiolipin Biosynthesis CL(16:0/18:1(11Z)/18:0/18:1(9Z)) (SMP0077359); Cardiolipin Biosynthesis CL(16:0/18:1(11Z)/18:1(11Z)/16:0) (SMP0077360); Cardiolipin Biosynthesis CL(16:0/18:1(11Z)/18:1(11Z)/16:1(9Z)) (SMP0077361); Cardiolipin Biosynthesis CL(16:0/18:1(11Z)/18:1(11Z)/18:0) (SMP0077362); Cardiolipin Biosynthesis CL(16:0/18:1(11Z)/18:1(11Z)/18:1(11Z)) (SMP0077363); Cardiolipin Biosynthesis CL(16:0/18:1(11Z)/18:1(11Z)/18:1(9Z)) (SMP0077364); Cardiolipin Biosynthesis CL(16:0/18:1(11Z)/18:1(11Z)/18:2(9Z,12Z)) (SMP0077365); Cardiolipin Biosynthesis CL(16:0/18:1(11Z)/18:1(11Z)/20:4(5Z,8Z,11Z,14Z)) (SMP0077366); Cardiolipin Biosynthesis CL(16:0/18:1(11Z)/18:1(11Z)/22:5(4Z,7Z,10Z,13Z,16Z)) (SMP0077367); Cardiolipin Biosynthesis CL(16:0/18:1(11Z)/18:1(11Z)/22:5(7Z,10Z,13Z,16Z,19Z)) (SMP0077368); Cardiolipin Biosynthesis CL(16:0/18:1(11Z)/18:1(11Z)/22:6(4Z,7Z,10Z,13Z,16Z,19Z)) (SMP0077369); Cardiolipin Biosynthesis CL(16:0/18:1(11Z)/18:1(9Z)/16:0) (SMP0077370); Cardiolipin Biosynthesis CL(16:0/18:1(11Z)/18:1(9Z)/16:1(9Z)) (SMP0077371); Cardiolipin Biosynthesis CL(16:0/18:1(11Z)/18:1(9Z)/18:0) (SMP0077372); Cardiolipin Biosynthesis CL(16:0/18:1(11Z)/18:1(9Z)/18:1(11Z)) (SMP0077373); Cardiolipin Biosynthesis CL(16:0/18:1(11Z)/18:1(9Z)/18:1(9Z)) (SMP0077374); Cardiolipin Biosynthesis CL(16:0/18:1(11Z)/18:1(9Z)/18:2(9Z,12Z)) (SMP0077375); Cardiolipin Biosynthesis CL(16:0/18:1(11Z)/18:1(9Z)/20:4(5Z,8Z,11Z,14Z)) (SMP0077376); Cardiolipin Biosynthesis CL(16:0/18:1(11Z)/18:1(9Z)/22:5(4Z,7Z,10Z,13Z,16Z)) (SMP0077377); Cardiolipin Biosynthesis CL(16:0/18:1(11Z)/18:1(9Z)/22:5(7Z,10Z,13Z,16Z,19Z)) (SMP0077378); Cardiolipin Biosynthesis CL(16:0/18:1(11Z)/18:1(9Z)/22:6(4Z,7Z,10Z,13Z,16Z,19Z)) (SMP0077379); Cardiolipin Biosynthesis CL(16:0/18:1(11Z)/18:2(9Z,12Z)/16:0) (SMP0077380); Cardiolipin Biosynthesis CL(16:0/18:1(11Z)/18:2(9Z,12Z)/18:1(11Z)) (SMP0077381); Cardiolipin Biosynthesis CL(16:0/18:1(11Z)/18:2(9Z,12Z)/18:1(9Z)) (SMP0077382); Cardiolipin Biosynthesis CL(16:0/18:1(11Z)/18:2(9Z,12Z)/18:2(9Z,12Z)) (SMP0077383); Cardiolipin Biosynthesis CL(16:0/18:1(11Z)/20:4(5Z,8Z,11Z,14Z)/16:0) (SMP0077384); Cardiolipin Biosynthesis CL(16:0/18:1(11Z)/20:4(5Z,8Z,11Z,14Z)/18:1(11Z)) (SMP0077385); Cardiolipin Biosynthesis CL(16:0/18:1(11Z)/20:4(5Z,8Z,11Z,14Z)/18:1(9Z)) (SMP0077386); Cardiolipin Biosynthesis CL(16:0/18:1(11Z)/20:4(5Z,8Z,11Z,14Z)/20:4(5Z,8Z,11Z,14Z)) (SMP0077387); Cardiolipin Biosynthesis CL(16:0/18:1(11Z)/22:5(4Z,7Z,10Z,13Z,16Z)/16:0) (SMP0077388); Cardiolipin Biosynthesis CL(16:0/18:1(11Z)/22:5(4Z,7Z,10Z,13Z,16Z)/18:1(11Z)) (SMP0077389); Cardiolipin Biosynthesis CL(16:0/18:1(11Z)/22:5(4Z,7Z,10Z,13Z,16Z)/18:1(9Z)) (SMP0077390); Cardiolipin Biosynthesis CL(16:0/18:1(11Z)/22:5(4Z,7Z,10Z,13Z,16Z)/22:5(4Z,7Z,10Z,13Z,16Z)) (SMP0077391); Cardiolipin Biosynthesis CL(16:0/18:1(11Z)/22:5(4Z,7Z,10Z,13Z,16Z)/22:5(7Z,10Z,13Z,16Z,19Z)) (SMP0077392); Cardiolipin Biosynthesis CL(16:0/18:1(11Z)/22:5(7Z,10Z,13Z,16Z,19Z)/16:0) (SMP0077393); Cardiolipin Biosynthesis CL(16:0/18:1(11Z)/22:5(7Z,10Z,13Z,16Z,19Z)/18:1(11Z)) (SMP0077394); Cardiolipin Biosynthesis CL(16:0/18:1(11Z)/22:5(7Z,10Z,13Z,16Z,19Z)/18:1(9Z)) (SMP0077395); Cardiolipin Biosynthesis CL(16:0/18:1(11Z)/22:5(7Z,10Z,13Z,16Z,19Z)/22:5(4Z,7Z,10Z,13Z,16Z)) (SMP0077396); Cardiolipin Biosynthesis CL(16:0/18:1(11Z)/22:5(7Z,10Z,13Z,16Z,19Z)/22:5(7Z,10Z,13Z,16Z,19Z)) (SMP0077397); Cardiolipin Biosynthesis CL(16:0/18:1(11Z)/22:6(4Z,7Z,10Z,13Z,16Z,19Z)/16:0) (SMP0077398); Cardiolipin Biosynthesis CL(16:0/18:1(11Z)/22:6(4Z,7Z,10Z,13Z,16Z,19Z)/18:1(11Z)) (SMP0077399); Cardiolipin Biosynthesis CL(16:0/18:1(11Z)/22:6(4Z,7Z,10Z,13Z,16Z,19Z)/18:1(9Z)) (SMP0077400); Cardiolipin Biosynthesis CL(16:0/18:1(11Z)/22:6(4Z,7Z,10Z,13Z,16Z,19Z)/22:6(4Z,7Z,10Z,13Z,16Z,19Z)) (SMP0077401); Cardiolipin Biosynthesis CL(16:0/18:1(9Z)/16:0/18:1(9Z)) (SMP0077402); Cardiolipin Biosynthesis CL(16:0/18:1(9Z)/16:0/18:2(9Z,12Z)) (SMP0077403); Cardiolipin Biosynthesis CL(16:0/18:1(9Z)/16:0/20:4(5Z,8Z,11Z,14Z)) (SMP0077404); Cardiolipin Biosynthesis CL(16:0/18:1(9Z)/16:0/22:5(4Z,7Z,10Z,13Z,16Z)) (SMP0077405); Cardiolipin Biosynthesis CL(16:0/18:1(9Z)/16:0/22:5(7Z,10Z,13Z,16Z,19Z)) (SMP0077406); Cardiolipin Biosynthesis CL(16:0/18:1(9Z)/16:0/22:6(4Z,7Z,10Z,13Z,16Z,19Z)) (SMP0077407); Cardiolipin Biosynthesis CL(16:0/18:1(9Z)/16:1(9Z)/16:0) (SMP0077408); Cardiolipin Biosynthesis CL(16:0/18:1(9Z)/16:1(9Z)/16:1(9Z)) (SMP0077409); Cardiolipin Biosynthesis CL(16:0/18:1(9Z)/16:1(9Z)/18:1(11Z)) (SMP0077410); Cardiolipin Biosynthesis CL(16:0/18:1(9Z)/16:1(9Z)/18:1(9Z)) (SMP0077411); Cardiolipin Biosynthesis CL(16:0/18:1(9Z)/18:0/16:0) (SMP0077412); Cardiolipin Biosynthesis CL(16:0/18:1(9Z)/18:0/18:0) (SMP0077413); Cardiolipin Biosynthesis CL(16:0/18:1(9Z)/18:0/18:1(11Z)) (SMP0077414); Cardiolipin Biosynthesis CL(16:0/18:1(9Z)/18:0/18:1(9Z)) (SMP0077415); Cardiolipin Biosynthesis CL(16:0/18:1(9Z)/18:1(11Z)/16:0) (SMP0077416); Cardiolipin Biosynthesis CL(16:0/18:1(9Z)/18:1(11Z)/16:1(9Z)) (SMP0077417); Cardiolipin Biosynthesis CL(16:0/18:1(9Z)/18:1(11Z)/18:0) (SMP0077418); Cardiolipin Biosynthesis CL(16:0/18:1(9Z)/18:1(11Z)/18:1(11Z)) (SMP0077419); Cardiolipin Biosynthesis CL(16:0/18:1(9Z)/18:1(11Z)/18:1(9Z)) (SMP0077420); Cardiolipin Biosynthesis CL(16:0/18:1(9Z)/18:1(11Z)/18:2(9Z,12Z)) (SMP0077421); Cardiolipin Biosynthesis CL(16:0/18:1(9Z)/18:1(11Z)/20:4(5Z,8Z,11Z,14Z)) (SMP0077422); Cardiolipin Biosynthesis CL(16:0/18:1(9Z)/18:1(11Z)/22:5(4Z,7Z,10Z,13Z,16Z)) (SMP0077423); Cardiolipin Biosynthesis CL(16:0/18:1(9Z)/18:1(11Z)/22:5(7Z,10Z,13Z,16Z,19Z)) (SMP0077424); Cardiolipin Biosynthesis CL(16:0/18:1(9Z)/18:1(11Z)/22:6(4Z,7Z,10Z,13Z,16Z,19Z)) (SMP0077425); Cardiolipin Biosynthesis CL(16:0/18:1(9Z)/18:1(9Z)/16:0) (SMP0077426); Cardiolipin Biosynthesis CL(16:0/18:1(9Z)/18:1(9Z)/16:1(9Z)) (SMP0077427); Cardiolipin Biosynthesis CL(16:0/18:1(9Z)/18:1(9Z)/18:0) (SMP0077428); Cardiolipin Biosynthesis CL(16:0/18:1(9Z)/18:1(9Z)/18:1(11Z)) (SMP0077429); Cardiolipin Biosynthesis CL(16:0/18:1(9Z)/18:1(9Z)/18:1(9Z)) (SMP0077430)

Protein: Dihydroxyacetone phosphate acyltransferase (gene GNPAT, UniProt A4IF87, BMDBP00212) (part 1 of 47)